Organism: Homo sapiens
Source: miRTarBase
Content: experimentally tested microRNA to target interactions; genes are those of the organism named

Weak evidence from HITS-CLIP, PMID 19536157 (36):
- OR1L8 (olfactory receptor family 1 subfamily L member 8)
- VANGL2 (VANGL planar cell polarity protein 2)
- COL14A1 (collagen type XIV alpha 1 chain)
- FAM107A (family with sequence similarity 107 member A)
- FAXC (failed axon connections homolog, metaxin like GST domain containing)
- SLC39A13 (solute carrier family 39 member 13)
- FADS1 (fatty acid desaturase 1)
- SECTM1 (secreted and transmembrane 1)
- CTC1 (CST telomere replication complex component 1)
- HLCS (holocarboxylase synthetase)
- LDLRAD4 (low density lipoprotein receptor class A domain containing 4)
- ZBTB7B (zinc finger and BTB domain containing 7B)
- CRY2 (cryptochrome circadian regulator 2)
- SCAMP2 (secretory carrier membrane protein 2)
- TMEM174 (transmembrane protein 174)
- RNF150 (ring finger protein 150)
- TXNL4A (thioredoxin like 4A)
- CAMKV (CaM kinase like vesicle associated)
- PEX16 (peroxisomal biogenesis factor 16)
- MTMR6 (myotubularin related protein 6)
- C1D (C1D nuclear receptor corepressor)
- TMSB4X (thymosin beta 4 X-linked)
- TMEM44 (transmembrane protein 44)
- ROBO4 (roundabout guidance receptor 4)
- RNF19B (ring finger protein 19B)
- DDX42 (DEAD-box helicase 42)
- TBL3 (transducin beta like 3)
- UBD (ubiquitin like modifier D)
- ATP2B4 (ATPase plasma membrane Ca2+ transporting 4)
- APOL6 (apolipoprotein L6)
- IMP4 (IMP U3 small nucleolar ribonucleoprotein 4)
- TMEM184A (transmembrane protein 184A)
- CCNQ (cyclin Q)
- ARHGEF19 (Rho guanine nucleotide exchange factor 19)
- ITPR2 (inositol 1,4,5-trisphosphate receptor type 2)
- OPA3 (outer mitochondrial membrane lipid metabolism regulator OPA3)

Weak evidence from HITS-CLIP, PMID 23313552 (6):
- HNRNPA1 (heterogeneous nuclear ribonucleoprotein A1)
- HNRNPA1L2 (heterogeneous nuclear ribonucleoprotein A1 like 2)
- LRRD1 (leucine rich repeats and death domain containing 1)
- NT5C2 (5'-nucleotidase, cytosolic II)
- PDHB (pyruvate dehydrogenase E1 subunit beta)
- ZNF174 (zinc finger protein 174)

Weak evidence from HITS-CLIP, PMID 23824327 (39):
AGO3, CD300E, DAAM2, DPF2, DPY19L4, DUSP28, FBXO2, GALNT10, GALNT17, GRAP2, HIP1, ITPKC, KCNK10, KCNQ3, MBOAT1, MYLK3, NFAM1, PAIP2B, PSMB5, RAB40B, RPL18A, RTTN, SACK1F, SEMA4G, SGTB,
SLCO4C1, SMCR8, SP1, SRCAP, TAFAZZIN, TGIF2, TIPE1, TMEM151B, VDAC2, XRCC2, ZMIZ2, ZNF442, ZNF512B, ZNF664

Weak evidence from HITS-CLIP, PMID 24906430 (2):
- PPIC (peptidylprolyl isomerase C)
- REXO2 (RNA exonuclease 2)

Weak evidence from HITS-CLIP, PMID 27418678 (1):
CACNA1A

Weak evidence from HITS-CLIP, PMID 28735896 (2):
ZFP36L2, ZSWIM5

Weak evidence from PAR-CLIP, PMID 20371350 (5):
- HCFC1 (host cell factor C1)
- MAN2A2 (mannosidase alpha class 2A member 2)
- MED4 (mediator complex subunit 4)
- NFIX (nuclear factor I X)
- TPM4 (tropomyosin 4)

Weak evidence from PAR-CLIP, PMID 21572407 (1):
- RALGAPB (Ral GTPase activating protein non-catalytic subunit beta)

Weak evidence from PAR-CLIP, PMID 22012620 (8):
- GPD1 (glycerol-3-phosphate dehydrogenase 1)
- IL17REL (interleukin 17 receptor E like)
- KCNJ12 (potassium inwardly rectifying channel subfamily J member 12)
- KCTD15 (potassium channel tetramerization domain containing 15)
- PABPN1L (PABPN1 like, cytoplasmic)
- PPP2R5D (protein phosphatase 2 regulatory subunit B'delta)
- SCN1B (sodium voltage-gated channel beta subunit 1)
- ZBTB46 (zinc finger and BTB domain containing 46)

Weak evidence from PAR-CLIP, PMID 22291592 (3):
DNAJC30, MFAP3, TMEM81

Weak evidence from PAR-CLIP, PMID 23446348 (5):
ANKRD33B G3BP2 MAP3K20 STX17 ZNF354B

Weak evidence from PAR-CLIP, PMID 23592263 (4):
- CDKN1A (cyclin dependent kinase inhibitor 1A)
- CTDNEP1 (CTD nuclear envelope phosphatase 1)
- SORCS2 (sortilin related VPS10 domain containing receptor 2)
- TNFSF9 (TNF superfamily member 9)

Weak evidence from PAR-CLIP, PMID 24398324 (1):
VAV3

Weak evidence from PAR-CLIP, PMID 26701625 (8):
STK11, CLDN7, HDLBP, MAZ, CDK16, MEX3D, RNF40, C1RL

Weak evidence from PAR-CLIP, PMID 27292025 (5):
- AKAP5 (A-kinase anchoring protein 5)
- MINK1 (misshapen like kinase 1)
- REEP4 (receptor accessory protein 4)
- TBC1D24 (TBC1 domain family member 24)
- UGGT2 (UDP-glucose glycoprotein glucosyltransferase 2)

microRNA: hsa-miR-6752-3p
